Change of lipid metabolic pathway after being treated with H2O2 or H2O2 in presence of DE
Dandelion (Taraxacum mongolicum) Extract Alleviated H2O2-Induced Oxidative Damage: The Underlying Mechanism Revealed by Metabolomics and Lipidomics. Yannan Chen, et al. Foods. 2023 Sep;12(17):3314. PMC10486514, F7

The change of lipid metabolic pathway after being treated with H2O2 or H2O2 in presence of DE. “*” means significant differences (p < 0.05). “#” means significant differences (p < 0.01). “ns” means two columns have no difference.
